Pathway figure: Proposed schematic diagram for of EA-induced analgesia in normal rats
Paper: Effects of Electroacupuncture on N-Methyl-D-aspartate Receptor-Related Signaling Pathway in the Spinal Cord of Normal Rats. Ha-Neui Kim, et al. Evid Based Complement Alternat Med. 2012;2012:492471. PMC3290892, Figure 7
Candidate Homo sapiens genes, from OCR of the figure and alias matching: GRIN2A, PIK3R3, GRIN1, GRIN2C, PIK3CB, GRIN2B, GRIN2D, GRIN3A, PIK3CA, PIK3R6, GRIN3B, PIK3CG, CREB5, PIK3R4, PIK3CD, CREB3L3, CREB3L4, PIK3R5, CREB3L2, CREB1, CREB3L1, CREM, ATF1, CREB3, ATF2

Caption: Proposed schematic diagram for of EA-induced analgesia in normal rats. Peripheral stimulation by EA induces glutamate release in the spinal cord dorsal horn this neurotransmitter activates NMDAR. Appropriate influx of calcium via activated NMDAR leads to the phosphorylation of the PI3K and CREB cascade, especially PI3K, manifesting as analgesia. The dotted line denotes where further study is needed to clarify an interaction between PI3K and EA analgesia in normal rats.
